TDRD9: pathway-derived functional interactions
Reactome functional interaction network. Organism: Homo sapiens.

- TDRD9 is acted on by [activation] FKBP6, HSP90AA1.
- TDRD9 is acted on by [catalysis] HENMT1.
- TDRD9 is functionally linked, without direction, to [same complex] MAEL, PIWIL4, TDRKH.
- TDRD9 is functionally linked, without direction, to [shared input] ASZ1, DDX4, MOV10L1, PIWIL2, TDRD1, TDRD12.